# cadherin 6
Class: protein
Family: Major cadherins
Genes: human CDH6; mouse Cdh6; rat Cdh6

Ligands:
- raludotatug deruxtecan (antibody, binding, selective; human; PMID 38205802)